Pathway figure: Nucleotide synthesis via the Pentose Phosphate Pathway
Paper: The Microenvironment Is a Critical Regulator of Muscle Stem Cell Activation and Proliferation. John H. Nguyen, et al. Front Cell Dev Biol. 2019;7:254. PMC6828616, F2

Caption: Nucleotide synthesis via the Pentose Phosphate Pathway. Glycolysis contributes to the synthesis of new purine and pyrimidine nucleotides through G6P, which can be converted to the precursor R5P. Not all intermediate steps are shown. AMP, adenosine monophosphate; dATP, deoxyadenosine triphosphate; dGTP, deoxyguanosine triphosphate; dTMP, deoxythymidine monophosphate; dTTP, deoxythymidine triphosphate; dUMP, deoxyuridine monophosphate; GMP, guanosine monophosphate; IMP, inosine monophosphate; UMP, uridine monophosphate.
